linoleate biosynthesis I (plants)

Organism: Arabidopsis thaliana
Source: AraCyc 15.0

Steps:
1. oleoyl-CoA + a glycerolipid <=> a [glycerolipid]-oleate + coenzyme A (EC 2.3.1.23; RXN-9670)
   enzyme: lysophospholipid oleoyltransferase, encoded by LPLAT1 (At1g12640); evidence: experimental, PMID 24189065
2. a [glycerolipid]-oleate + 2 reduced ferredoxin [iron-sulfur] cluster + oxygen + 2 H+ => a [glycerolipid]-linoleate + 2 oxidized ferredoxin [iron-sulfur] cluster + 2 H2O (EC 1.14.19.23; RXN-16036)
   no enzyme is linked to this step in the database
3. a [glycerolipid]-oleate + 2 ferrocytochrome b5 + oxygen + 2 H+ => a [glycerolipid]-linoleate + 2 ferricytochrome b5 + 2 H2O (EC 1.14.19.22; RXN-9669)
   enzyme: omega-6-oleate desaturase, encoded by fad6 (AT4G30950.1); evidence: experimental, PMID 10677432
   enzyme: omega-6-oleate desaturase, encoded by fad2 (AT3G12120.1); evidence: experimental, PMID 8685264
   follows step 1
4. a [glycerolipid]-linoleate + coenzyme A => linoleoyl-CoA + a glycerolipid (EC 2.3.1.23; RXN-16045)
   enzyme: lysophospholipid linoleoyltransferase, encoded by LPLAT1 (At1g12640); evidence: experimental, PMID 24189065
   follows step 2

Genes (4): LPLAT1, FAD6, FAD2, FdC1

Identifier: PWY-5995
Pathway class: Linoleate Biosynthesis
Linked pathways: oleate -> oleate biosynthesis I (plants)
Evidence: experimental
References: PMID 7846158, 10677432

Summary:
Linoleate is a polyunsaturated fatty acid that is abundant in many vegetable oils, especially safflower and sunflower oils. It is an essential dietary requirement for all mammals that lack the delta12 desaturase that produces it. 

In all plant tissues, the major glycerolipids are first synthesized using only palmityl (16:0) and oleoyl (18:1) acyl groups. Subsequent desaturation of the fatty acids to the highly unsaturated forms typical of the membranes of plant cells is carried while they are already attached to lipids (see phospholipid desaturation, glycolipid desaturation). 

As depicted here, oleoyl-[acp] is first released from the [acp]-moiety and then converted to oleoyl-CoA. Leoyl-CoA is incorporated into lipids and is further desaturated to linoleoyl groups.
